Relations of Homo sapiens MIR150 in Comparative Toxicogenomics Database, through Pathway Commons
Gene-to-gene relations here were derived automatically, often by joining two papers through a shared chemical. They need not mean that one gene acts on the other.

MIR150 has its expression controlled by ARRB1 [PMID 24334028].
MIR150 is affected by 17beta-estradiol [PMID 24877718]; Arsenic Trioxide [PMID 22072212]; Silver [PMID 26551752]; alprenolol [PMID 24334028]; benzo[a]pyrene [PMID 27901495]; beryllium sulfate [PMID 33197057]; carvedilol [PMID 24334028]; methamidophos [PMID 30602960]; morphine [PMID 20564181]; paracetamol [PMID 27397436, 28545106]; sodium arsenite [PMID 34032870]; sporidesmin A [PMID 28193462].